Biotin metabolism in an organism that the file does not name
Subsystem of Published model iPP668, a genome-scale metabolic model of an organism that the file does not name. It holds 1 reaction.
The model file names no subsystems; reactions are grouped by the subsystem or pathway that their identifiers have in BiGG, VMH, KEGG or MetaCyc, so a group may be only a fragment of its pathway.

reaction | equation | compartment | EC | gene rule | PMID
Biotin acetyl CoA carboxylase ligase | atp + btn + h => btamp + ppi | cytoplasm | 6.2.1.11, 6.3.4.10, 6.3.4.11 | - | -